Organism: Burkholderia multivorans (strain ATCC 17616 / 249)

Member: Phosphatidylglycerol--prolipoprotein diacylglyceryl transferase, gene lgt (Bmul_0834), UniProt A9AHH5, EC 2.5.1.145
  L-cysteinyl-[prolipoprotein] + a 1,2-diacyl-sn-glycero-3-phospho-(1'-sn-glycerol) = an S-1,2-diacyl-sn-glyceryl-L-cysteinyl-[prolipoprotein] + sn-glycerol 1-phosphate + H(+) [RHEA:56712]
  Location: Cell inner membrane; Multi-pass membrane protein
  Evidence for the pathway: by sequence model

Pathway: lipoprotein biosynthesis (diacylglyceryl transfer) (protein modification) in Burkholderia multivorans (strain ATCC 17616 / 249).
